EC 1.3.1.122: (S)-8-oxocitronellyl enol synthase

Reaction catalysed:
- (S)-8-oxocitronellyl enol + NADP(+) = (6E)-8-oxogeranial + NADPH + H(+)
- (S)-8-oxocitronellyl enol + NAD(+) = (6E)-8-oxogeranial + NADH + H(+)
Other names: iridoid synthase
Comments:
- Isolated from the plants Catharanthus roseus, Olea europaea (common olive), and several Nepeta species.
- The enzyme reduces 8-oxogeranial, generating an unstable product that is subsequently cyclized into several possible products, either non-enzymically or by dedicated cyclases.
- The products, known as iridoids, are involved in the biosynthesis of many indole alkaloids. cf. EC 1.3.1.123.
- Formerly EC 1.3.1.99.
Class: Oxidoreductases (EC 1.-.-.-) > Acting on the CH-CH group of donors (EC 1.3.-.-) > With NAD(+) or NADP(+) as acceptor (EC 1.3.1.-)
Rhea reactions: (S)-8-oxocitronellyl enol + NADP(+) = (6E)-8-oxogeranial + NADPH + H(+) (RHEA:62592); (S)-8-oxocitronellyl enol + NAD(+) = (6E)-8-oxogeranial + NADH + H(+) (RHEA:62596)

Swiss-Prot proteins (8 in 5 organisms):
- Antirrhinum majus (Garden snapdragon): ISY (A0A221J5P3)
- Camptotheca acuminata (Happy tree): CYC1 (A0A1C9CX56), CYC2 (A0A1C9CX66)
- Catharanthus roseus (Madagascar periwinkle) (Vinca rosea): K7WDL7
- Nepeta cataria (Catnip): ISY1 (A0A221J5W8), ISY2 (A0A221J5X1)
- Nepeta racemosa (Catmint) (Raceme catnip): ISY1 (A0A221J5X3), ISY2 (A0A221J5X6)
